6-phosphofructo-2-kinase
Rhea reaction RHEA:15653

Enzyme classification: EC 2.7.1.105, 6-phosphofructo-2-kinase
Equation: beta-D-fructose 6-phosphate + ATP = beta-D-fructose 2,6-bisphosphate + ADP + H(+)
Left side:
- beta-D-fructose 6-phosphate [β-D-fructofuranose 6-phosphate(2−)]: CHEBI:57634; formula C6H11O9P, charge -2; SMILES O=P([O-])([O-])OC[C@H]1O[C@](O)(CO)[C@@H](O)[C@@H]1O
- ATP [ATP(4−)]: CHEBI:30616; formula C10H12N5O13P3, charge -4; SMILES Nc1ncnc2c1ncn2[C@@H]1O[C@H](COP(=O)([O-])OP(=O)([O-])OP(=O)([O-])[O-])[C@@H](O)[C@H]1O
Right side:
- beta-D-fructose 2,6-bisphosphate [β-D-fructofuranose 2,6-bisphosphate(4−)]: CHEBI:58579; formula C6H10O12P2, charge -4; SMILES O=P([O-])([O-])OC[C@H]1O[C@@](CO)(OP(=O)([O-])[O-])[C@@H](O)[C@@H]1O
- ADP [ADP(3−)]: CHEBI:456216; formula C10H12N5O10P2, charge -3; SMILES Nc1ncnc2c1ncn2[C@@H]1O[C@H](COP(=O)([O-])OP(=O)([O-])[O-])[C@@H](O)[C@H]1O
- H(+) [hydron]: CHEBI:15378; formula H, charge 1; SMILES [H+]
Reaction SMILES (left to right): O=P([O-])([O-])OC[C@H]1O[C@](O)(CO)[C@@H](O)[C@@H]1O.NC1=NC=NC2=C1N=CN2[C@@H]1O[C@H](COP(=O)([O-])OP(=O)([O-])OP(=O)([O-])[O-])[C@@H](O)[C@H]1O>>O=P([O-])([O-])OC[C@H]1O[C@@](CO)(OP(=O)([O-])[O-])[C@@H](O)[C@@H]1O.NC1=NC=NC2=C1N=CN2[C@@H]1O[C@H](COP(=O)([O-])OP(=O)([O-])[O-])[C@@H](O)[C@H]1O.[H+]
Status: approved, chemically balanced.
Gene Ontology function: GO:0003873 6-phosphofructo-2-kinase activity
Cross-references: MetaCyc 6-PHOSPHOFRUCTO-2-KINASE-RXN; Reactome R-HSA-71802.7; KEGG R02732

Enzymes curated in Swiss-Prot (27 proteins, 12 organisms):
- Arabidopsis thaliana (Mouse-ear cress): FKFBP, 6-phosphofructo-2-kinase/fructose-2,6-bisphosphatase (Q9MB58; experimental; PMID:11672433)
- Bos taurus (Bovine): PFKFB2, 6-phosphofructo-2-kinase/fructose-2,6-bisphosphatase 2 (P26285; by similarity); PFKFB1, 6-phosphofructo-2-kinase/fructose-2,6-bisphosphatase 1 (P49872; physiological direction left-to-right; by similarity); PFKFB3, 6-phosphofructo-2-kinase/fructose-2,6-bisphosphatase 3 (Q28901; physiological direction left-to-right; experimental; PMID:7733968)
- Homo sapiens (Human): PFKFB2, 6-phosphofructo-2-kinase/fructose-2,6-bisphosphatase 2 (O60825; physiological direction left-to-right; experimental; PMID:11069105); PFKFB1, 6-phosphofructo-2-kinase/fructose-2,6-bisphosphatase 1 (P16118; physiological direction left-to-right; by similarity); PFKFB3, 6-phosphofructo-2-kinase/fructose-2,6-bisphosphatase 3 (Q16875; physiological direction left-to-right; experimental; PMID:10077634, PMID:17499765, PMID:16316985); PFKFB4, 6-phosphofructo-2-kinase/fructose-2,6-bisphosphatase 4 (Q16877; physiological direction left-to-right; by similarity)
- Rattus norvegicus (Rat): Pfkfb3, 6-phosphofructo-2-kinase/fructose-2,6-bisphosphatase 3 (O35552; physiological direction left-to-right; by similarity); Pfkfb1, 6-phosphofructo-2-kinase/fructose-2,6-bisphosphatase 1 (P07953; physiological direction left-to-right; experimental; PMID:2848802); Pfkfb4, 6-phosphofructo-2-kinase/fructose-2,6-bisphosphatase 4 (P25114; physiological direction left-to-right; experimental; PMID:1651918); Pfkfb2, 6-phosphofructo-2-kinase/fructose-2,6-bisphosphatase 2 (Q9JJH5; by similarity)
- Aquarana catesbeiana (American bullfrog) (Rana catesbeiana): 6-phosphofructo-2-kinase/fructose-2,6-bisphosphatase (Q91309)
- Caenorhabditis elegans: pfkb-1.2, 6-phosphofructo-2-kinase/fructose-2,6-bisphosphatase (Q21122)
- Gallus gallus (Chicken): 6-phosphofructo-2-kinase/fructose-2,6-bisphosphatase (Q91348)
- Macaca fascicularis (Crab-eating macaque) (Cynomolgus monkey): PFKFB4, 6-phosphofructo-2-kinase/fructose-2,6-bisphosphatase 4 (Q4R8B6; physiological direction left-to-right; by similarity)
- Mus musculus (Mouse): Pfkfb2, 6-phosphofructo-2-kinase/fructose-2,6-bisphosphatase 2 (P70265; by similarity); Pfkfb1, 6-phosphofructo-2-kinase/fructose-2,6-bisphosphatase 1 (P70266; physiological direction left-to-right; by similarity); Pfkfb4, 6-phosphofructo-2-kinase/fructose-2,6-bisphosphatase 4 (Q6DTY7; physiological direction left-to-right; by similarity)
- Pongo abelii (Sumatran orangutan) (Pongo pygmaeus abelii): PFKFB2, 6-phosphofructo-2-kinase/fructose-2,6-bisphosphatase 2 (Q5NVT1; by similarity); PFKFB3, 6-phosphofructo-2-kinase/fructose-2,6-bisphosphatase 3 (Q5R9C1; physiological direction left-to-right; by similarity)
- Saccharomyces cerevisiae (strain ATCC 204508 / S288c) (Baker's yeast): PFK26, 6-phosphofructo-2-kinase 1 (P40433); YLR345W, Putative 6-phosphofructo-2-kinase/fructose-2,6-bisphosphatase YLR345W (Q06137); PFK27, 6-phosphofructo-2-kinase 2 (Q12471)
- Schizosaccharomyces pombe (strain 972 / ATCC 24843) (Fission yeast): SPAPB17E12.14c, Probable 6-phosphofructo-2-kinase PB17E12.14c (Q8TFH0); SPAC222.13c, Probable 6-phosphofructo-2-kinase C222.13c (Q9UTE1); SPAC144.17c, Putative 6-phosphofructo-2-kinase/fructose-2,6-bisphosphatase C144.17c (Q9UTK9)

Literature: PMID:6458291, PMID:11672433
